Nfix mouse PMID:29452604
GO-CAM causal activity model. Organism: Mus musculus.
Gene products: Foxj1, Nfix

Activities:
1. activity of Foxj1 [PMID 29452604]
   occurs in: ependymal cell [PMID 29452604]
   is causally upstream of or within cell maturation [PMID 29452604]
2. activity of Nfix [PMID 29452604]
   occurs in: ependymal cell [PMID 29452604]
   is causally upstream of or within cell maturation [PMID 29452604]
3. activity of Nfix [PMID 29452604]
   occurs in: ependymal cell [PMID 29452604]
   is causally upstream of or within cell morphogenesis [PMID 29452604]
4. activity of Nfix [PMID 29452604]
   is causally upstream of or within lateral ventricle development [PMID 29452604]
5. activity of Nfix [PMID 29452604]
   is causally upstream of or within gene expression [PMID 29452604]
6. chromatin binding, enabled by Nfix [PMID 29452604]
Other statements:
- Foxj1
- Nfix
- cell maturation
- chromatin binding
- ependymal cell
- molecular_function